L-valine biosynthesis in Thermotoga sp. (strain RQ2)

Class: Amino-acid biosynthesis

Sub-pathway: L-valine from pyruvate
Step 2 of 4: Ketol-acid reductoisomerase (NADP(+)), gene ilvC (TRQ2_0387), UniProt B1L8U5, EC 1.1.1.86
  (2R)-2,3-dihydroxy-3-methylbutanoate + NADP(+) = (2S)-2-acetolactate + NADPH + H(+) [RHEA:22068]
  (2R,3R)-2,3-dihydroxy-3-methylpentanoate + NADP(+) = (S)-2-ethyl-2-hydroxy-3-oxobutanoate + NADPH + H(+) [RHEA:13493]
  Cofactors: Mg(2+)
  Function: Involved in the biosynthesis of branched-chain amino acids (BCAA). Catalyzes an alkyl-migration followed by a ketol-acid reduction of (S)-2-acetolactate (S2AL) to yield (R)-2,3-dihydroxy-isovalerate. In the isomerase reaction, S2AL is rearranged via a Mg-dependent methyl migration to produce 3-hydroxy-3-methyl-2-ketobutyrate (HMKB). In the reductase reaction, this 2-ketoacid undergoes a metal-dependent reduction by NADPH to yield (R)-2,3-dihydroxy-isovalerate.
  Evidence for the pathway: by sequence model
Step 3 of 4: Dihydroxy-acid dehydratase, gene ilvD (TRQ2_0386), UniProt B1L8U4, EC 4.2.1.9
  (2R)-2,3-dihydroxy-3-methylbutanoate => 3-methyl-2-oxobutanoate + H2O [RHEA:24809]
  (2R,3R)-2,3-dihydroxy-3-methylpentanoate => (S)-3-methyl-2-oxopentanoate + H2O [RHEA:27694]
  Cofactors: [2Fe-2S] cluster, Mg(2+)
  Evidence for the pathway: by sequence model
